homocysteine and cysteine interconversion (MetaCyc pathway; reactions matched in BKMS-react)

- cystathionine beta-synthase (EC 4.2.1.22) [Homo sapiens CBS; Mus musculus Cbs; Saccharomyces cerevisiae S288C CYS4]; cysteine synthase (EC 2.5.1.47) [Saccharomyces cerevisiae S288C MET17, MCY1, HSU1; Escherichia coli K-12 cysK, cysM; Arabidopsis thaliana DES1, CYSC1, CYSD1, CYSD2, OASA1, OASC, OASB; Bacillus subtilis subsp. subtilis str. 168 cysK, ytkP]: L-serine + L-homocysteine = L-cystathionine + H2O
   note: multi-step reaction (hydro-lyase, L-homocysteine-lyase); natural substrates, multi-step reaction
   ids: KEGG R01289,R01290; MetaCyc CYSTATHIONINE-BETA-SYNTHASE-RXN; SABIO-RK 1504,1505; BRENDA BR406
- cystathionine gamma-synthase (EC 2.5.1.48) [Saccharomyces cerevisiae S288C STR2, YML082W; Escherichia coli K-12 metB]: O4-succinyl-L-homoserine + L-cysteine = L-cystathionine + succinate
   note: natural substrates
   ids: KEGG R02508,R03260; MetaCyc O-SUCCHOMOSERLYASE-RXN; SABIO-RK 3081; BRENDA BR47465
- cystathionine gamma-lyase (EC 4.4.1.1) [Homo sapiens CTH; Mus musculus Cth; Saccharomyces cerevisiae S288C CYS3; Arabidopsis thaliana DES1; Bacillus subtilis subsp. subtilis str. 168 mccB]; cystathionine gamma-synthase (EC 2.5.1.48) [Saccharomyces cerevisiae S288C STR2, YML082W; Escherichia coli K-12 metB]: L-cystathionine + H2O = L-cysteine + 2-oxobutanoate + NH3
   note: multi-step reaction (see R08632+R08637); natural substrates, multi-step reaction
   ids: KEGG R01001; MetaCyc RXN-15130; SABIO-RK 1294; BRENDA BR3435
- cystathionine beta-synthase (EC 4.2.1.22) [Homo sapiens CBS; Mus musculus Cbs; Saccharomyces cerevisiae S288C CYS4]; cystathionine gamma-lyase (EC 4.4.1.1) [Homo sapiens CTH; Mus musculus Cth; Saccharomyces cerevisiae S288C CYS3; Arabidopsis thaliana DES1; Bacillus subtilis subsp. subtilis str. 168 mccB]; cysteine-S-conjugate beta-lyase (EC 4.4.1.13) [Homo sapiens KYAT1, KYAT3; Mus musculus Kyat1, Kyat3; Saccharomyces cerevisiae S288C IRC7, STR3; Escherichia coli K-12 malY, metC; Arabidopsis thaliana At3g57050; Bacillus subtilis subsp. subtilis str. 168 patB, metC]; L-cysteine desulfidase (EC 4.4.1.28) [Escherichia coli K-12 metC; Arabidopsis thaliana LCD]; dimethylpropiothetin dethiomethylase (EC 4.4.1.3); cystathionine gamma-synthase (EC 2.5.1.48) [Saccharomyces cerevisiae S288C STR2, YML082W; Escherichia coli K-12 metB]; mimosinase (EC 3.5.1.61): L-cystathionine + H2O = L-homocysteine + pyruvate + NH3
   note: natural substrates
   ids: KEGG R01286; MetaCyc CYSTATHIONINE-BETA-LYASE-RXN; SABIO-RK 1500,1501; BRENDA BR3446
Gene names in square brackets are Swiss-Prot proteins with that EC number.